cellular detoxification of methylglyoxal (GO:0140041)
GO-CAM causal activity model. Organism: Schizosaccharomyces pombe.
I left the locations off thse pathways until we have more info

Activities:
1. lactoylglutathione lyase activity, enabled by glo1 [PMID 15042280]
   methylglyoxal (located in cytosol) + glutathionate(1-) (located in cytosol) => (R)-S-lactoylglutathionate(1-) (located in cytosol) [PMID 15042280]
   occurs in: cytosol [PMID 16823372]
   part of: methylglyoxal catabolic process [PMID 15042280]
2. hydroxyacylglutathione hydrolase activity, enabled by SPCC13B11.03c [GO_REF:0000002]
   (R)-S-lactoylglutathionate(1-) (located in cytosol) => glutathionate(1-) (located in cytosol) + (R)-lactic acid (located in cytosol) [GO_REF:0000002, GO_REF:0000024]
   occurs in: cytosol [PMID 16823372]
   part of: methylglyoxal catabolic process [GO_REF:0000002, GO_REF:0000024]
3. hydroxyacylglutathione hydrolase activity, enabled by glo2 [GO_REF:0000024]
   (R)-S-lactoylglutathionate(1-) (located in cytosol) => glutathionate(1-) (located in cytosol) + (R)-lactic acid (located in cytosol) [GO_REF:0000024]
   occurs in: cytosol [PMID 16823372]
   part of: methylglyoxal catabolic process [GO_REF:0000024]
4. methylglyoxal reductase (NADPH) activity, enabled by SPAC513.07 [GO_REF:0000024]
   methylglyoxal (located in cytosol) => (S)-lactaldehyde (located in cytosol) [GO_REF:0000024, PMID 15042280]
   occurs in: cytosol [PMID 16823372]
   part of: cellular detoxification of methylglyoxal [GO_REF:0000111]
5. lactaldehyde dehydrogenase (NAD+) activity, enabled by protein
   (S)-lactaldehyde (located in cytosol) => (S)-lactate (located in cytosol)
   occurs in: cytosol
   part of: methylglyoxal catabolic process
6. glyoxalase III activity, enabled by hsp3101 [PMID 24758716]
   methylglyoxal (located in cytosol) => (S)-lactate (located in cytosol) [PMID 15042280, PMID 24758716]
   occurs in: cytosol [PMID 16823372]
   part of: methylglyoxal catabolic process [GO_REF:0000111]
7. glyoxalase III activity, enabled by hsp3102 [PMID 24758716]
   methylglyoxal (located in cytosol) => (S)-lactate (located in cytosol) [PMID 15042280, PMID 24758716]
   occurs in: cytosol [PMID 16823372]
   part of: methylglyoxal catabolic process [GO_REF:0000111]
8. glyoxalase III activity, enabled by hsp3103 [GO_REF:0000116]
   methylglyoxal (located in cytosol) => (S)-lactate (located in cytosol) [GO_REF:0000116, PMID 15042280]
   occurs in: cytosol [GO_REF:0000111]
   part of: methylglyoxal catabolic process [GO_REF:0000111]
9. glyoxalase III activity, enabled by hsp3104 [GO_REF:0000116]
   methylglyoxal (located in cytosol) => (S)-lactate (located in cytosol) [GO_REF:0000116, PMID 15042280]
   occurs in: cytosol [PMID 16823372]
   part of: methylglyoxal catabolic process [GO_REF:0000111]
10. glyoxalase III activity, enabled by hsp3105 [GO_REF:0000116]
   methylglyoxal (located in cytosol) => (S)-lactate (located in cytosol) [GO_REF:0000116, PMID 15042280]
   occurs in: cytosol [PMID 16823372]
   part of: methylglyoxal catabolic process [GO_REF:0000111]
11. L-lactate dehydrogenase (NAD+) activity, enabled by ldh1 [GO_REF:0000116]
   (S)-lactate (located in cytosol) => pyruvate (located in cytosol) [GO_REF:0000116]
   occurs in: cytosol [GO_REF:0000111]
   part of: methylglyoxal catabolic process [GO_REF:0000111]

Gene products: SPAC513.07, SPCC13B11.03c, glo1, glo2, hsp3101, hsp3102, hsp3103, hsp3104, hsp3105, ldh1